GlcNAcp-alpha-octyl (cpd25953) in ModelSEED biochemistry

formula C16H31NO6, charge 0, mass 333.0; SMILES CCCCCCCCO[C@H]1O[C@H](CO)[C@@H](O)[C@H](O)[C@H]1NC(C)=O; InChIKey JXLKQDFJNOXCNT-QCODTGAPSA-N

Synonyms: octyl 2-acetamido-2-deoxy-alpha-D-glucopyranoside

MetaCyc CPD0-1052

Formed in:
- H2O [inside] + ATP [inside] + GlcNAcp-alpha-octyl [inside] => ADP [inside] + Phosphate [inside] + H+ [inside] + GlcNAcp-alpha-octyl [outside] (rxn18686, EC 3.6.3.39)
- GlcNAcp-alpha-octyl [outside] <=> GlcNAcp-alpha-octyl [inside] (rxn29452)
- H+ [outside] + GlcNAcp-alpha-octyl [outside] <=> H+ [inside] + GlcNAcp-alpha-octyl [inside] (rxn29622)
- H2O [inside] + ATP [inside] + GlcNAcp-alpha-octyl [outside] => ADP [inside] + Phosphate [inside] + H+ [inside] + GlcNAcp-alpha-octyl [inside] (rxn29765)
- H+ [inside] + GlcNAcp-alpha-octyl [outside] <=> H+ [outside] + GlcNAcp-alpha-octyl [inside] (rxn29844)